Clonidine
Canis lupus familiaris, Comparative Toxicogenomics Database, MeSH D003000

Clonidine results in increased secretion of protein:
- GH1 (PMID 6248808)

Clonidine binds to protein:
- NISCH (PMID 24120658)

Clonidine results in increased activity of protein:
- PIK3CG (PMID 15958164)

Clonidine results in increased phosphorylation of protein:
- PRKCZ (PMID 15958164)

Clonidine results in decreased activity of protein:
- REN (PMID 6991409)

Interactions in context:
- ADRA2A protein results in increased susceptibility to Clonidine (PMID 16814767)
- Clonidine binds to and results in increased activity of ADRA2A protein (PMID 16814767)
- ADRA2C protein results in increased susceptibility to Clonidine (PMID 16814767)
- Guanine Nucleotides inhibits the reaction [Clonidine binds to NISCH protein] (PMID 24120658)
- [Clonidine results in increased activity of PIK3CG protein] which results in increased chemical synthesis of phosphatidylinositol 3-phosphate (PMID 15958164)
- Yohimbine inhibits the reaction [Clonidine results in increased activity of PIK3CG protein] (PMID 15958164)
- Yohimbine inhibits the reaction [[Clonidine results in increased activity of PIK3CG protein] which results in increased chemical synthesis of phosphatidylinositol 3-phosphate] (PMID 15958164)
- 2-(4-morpholinyl)-8-phenyl-4H-1-benzopyran-4-one inhibits the reaction [Clonidine results in increased phosphorylation of PRKCZ protein] (PMID 15958164)
- Yohimbine inhibits the reaction [Clonidine results in increased phosphorylation of PRKCZ protein] (PMID 15958164)
- Clonidine results in decreased secretion of and results in decreased activity of REN protein (PMID 6248808)

Effects on cell and tissue processes:
- 2-(4-morpholinyl)-8-phenyl-4H-1-benzopyran-4-one inhibits the reaction [Clonidine results in increased activation of protein kinase B activity], in Mesenteric Veins, Muscle, Smooth, Vascular (PMID 15958164)
- Clonidine results in increased activation of protein kinase B activity, in Mesenteric Veins, Muscle, Smooth, Vascular (PMID 15958164)
- Yohimbine inhibits the reaction [Clonidine results in increased activation of protein kinase B activity], in Mesenteric Veins, Muscle, Smooth, Vascular (PMID 15958164)
- Cimetidine inhibits the reaction [[Clonidine co-treated with Theophylline] results in increased lipid catabolic process], in Adipocytes (PMID 7224722)
- [Clonidine co-treated with Theophylline] results in increased lipid catabolic process, in Adipocytes (PMID 7224722)
- Clonidine inhibits the reaction [1-Methyl-3-isobutylxanthine results in increased lipid catabolic process], in Adipocytes (PMID 7910434)
- [Clonidine results in increased regulation of vascular associated smooth muscle cell membrane depolarization] which results in increased positive regulation of membrane depolarization, in Mesenteric Veins, Muscle, Smooth, Vascular (PMID 15958164)
- Yohimbine inhibits the reaction [[Clonidine results in increased regulation of vascular associated smooth muscle cell membrane depolarization] which results in increased positive regulation of membrane depolarization], in Mesenteric Veins, Muscle, Smooth, Vascular (PMID 15958164)
- Clonidine results in decreased positive regulation of urine volume, in Urinary Tract (PMID 6285086)
- Yohimbine inhibits the reaction [Clonidine results in decreased positive regulation of urine volume], in Urinary Tract (PMID 6285086)
- Clonidine results in increased positive regulation of vascular associated smooth muscle contraction, in Mesenteric Veins (PMID 15958164)
- Yohimbine inhibits the reaction [Clonidine results in increased positive regulation of vascular associated smooth muscle contraction], in Mesenteric Veins (PMID 15958164)
- Clonidine affects regulation of blood pressure, in Cardiovascular System (PMID 6596860)
- Clonidine results in decreased regulation of blood pressure, in Cardiovascular System (PMID 909057)
- Clonidine results in decreased regulation of blood pressure, in Vertebral Artery (PMID 6248808)
- Clonidine results in decreased regulation of blood pressure, in Aorta (PMID 2934543)
- Atropine inhibits the reaction [Clonidine results in decreased regulation of heart rate], in Cardiovascular System (PMID 6596860)
- Clonidine inhibits the reaction [Enkephalin, Leucine results in increased regulation of heart rate], in Cardiovascular System (PMID 6295713)
- Clonidine results in decreased regulation of heart rate, in Heart (PMID 2934543, 7426836)
- Clonidine results in decreased regulation of heart rate, in Cardiovascular System (PMID 19475315, 6104717, 6248808)
- Phentolamine inhibits the reaction [Clonidine results in decreased regulation of heart rate], in Heart (PMID 7426836)
- Clonidine results in increased regulation of vascular associated smooth muscle cell membrane depolarization, in Mesenteric Veins, Muscle, Smooth, Vascular (PMID 15958164)
- Yohimbine inhibits the reaction [Clonidine results in increased regulation of vascular associated smooth muscle cell membrane depolarization], in Mesenteric Veins, Muscle, Smooth, Vascular (PMID 15958164)
- Clonidine affects vasoconstriction, in Coronary Vessels, Arteries (PMID 2450235)
- Clonidine promotes the reaction [Nicotine results in increased vasoconstriction], in Cardiovascular System (PMID 909057)
- Clonidine promotes the reaction [Sodium Cyanide results in increased vasoconstriction], in Cardiovascular System (PMID 909057)
- Clonidine results in increased vasoconstriction, in Cardiovascular System (PMID 6596860)
- Clonidine affects vasodilation, in Coronary Vessels, Arteries (PMID 2450235)
- Clonidine inhibits the reaction [Adenosine results in increased vasodilation], in Coronary Vessels (PMID 2841874)
- Clonidine promotes the reaction [Adenosine results in increased vasodilation], in Coronary Vessels (PMID 2841874)
